Rxfp4 (MGI:MGI:2182926)
GO-CAM causal activity model. Organism: Mus musculus.

Annotated activities:
- Rxfp4 acts causally upstream of or within positive regulation of feeding behavior [genetic interaction: PMID 25028498]